# Eukaryotic translation initiation factor 4E-binding protein (Eukaryotic translation initiation factor 4E-binding protein 1, EIF4EBP1, UniProt Q13541)

Organism: Homo sapiens

## Reactions it takes part in
Eukaryotic translation initiation factor 4E-binding protein => Eukaryotic translation initiation factor 4E-binding protein with Phosphorylation; catalysed by Serine/threonine-protein kinase mTOR